NADH-quinone oxidoreductase subunit E (nuoE, PA2640); also called NADH dehydrogenase I subunit E, NDH-1 subunit E, NUO5

Organism: Pseudomonas aeruginosa PAO1
General function: Involved in oxidoreductase activity
Specific function: NDH-1 shuttles electrons from NADH, via FMN and iron- sulfur (Fe-S) centers, to quinones in the respiratory chain. The immediate electron acceptor for the enzyme in this species is believed to be ubiquinone. Couples the redox reaction to proton translocation (for every two electrons transferred, four hydrogen ions are translocated across the cytoplasmic membrane), and thus conserves the redox energy in a proton gradient

Reactions:
Ubiquinol-8 + Acceptor <=> Ubiquinone-1 + Reduced acceptor
"a menaquinone" + 4 Hydrogen ion + NADH => "a menaquinol" + NAD
4 Hydrogen ion + NADH + "a menaquinone" => NAD + "a menaquinol"
NADH + Hydrogen ion + ETR-Quinones => NAD+ + ETR-Quinols

Metabolites:
2-Demethylmenaquinol 8; 2-Demethylmenaquinone 8; Hydrogen ion; Hydroquinone; Menaquinol 8; NAD; NADH; Quinone; Ubiquinol-1; Ubiquinol-8; Ubiquinone-1; Ubiquinone-8

Gene Ontology:
Function: binding; catalytic activity; NAD or NADH binding; nucleotide binding; oxidoreductase activity
Process: metabolic process; oxidation reduction